Organism: Homo sapiens

Steps:

Reaction 1: Formation of dsRNA structure by looping
nascent pre-mRNA transcript -> dsRNA duplex
Compartment: nucleoplasm
Site-specific A to I conversion requires dsRNA structures present around the editing site. These structures can be formed by exonic sequences and neighboring intronic sequences. An editing-site complementary sequence (ECS) has been identified in mice (Gerber e al.2001, Dawson et al.2004 ). Although minimal requirements for A to I editing have been identified, detailed mechanisms describing the individual steps are not yet well studied in humans.
References, PMID: 14660658, 11406411
Leads on, in another pathway, to: Binding of ADAR1 homodimer to dsRNA duplex; Binding of ADAR2 homodimer to dsRNA duplex

Genes (sub-pathways included) (2): ADAR, ADARB1

Pathway: mRNA Editing: A to I Conversion
Reactome R-HSA-75064; GO: adenosine to inosine editing (GO:0006382)

Parent pathway: mRNA Editing
Child pathways:
- Formation of editosomes by ADAR proteins
- C6 deamination of adenosine

In humans the deamination of adenosines to inosines is the most common editing event. It is particularly prevalent in the brain, where it leads to amino acid changes that affect the conductance of several ion channels. Inosines are recognized by the translation machinery as if they were guanosines.
ADARs (Adenosine Deaminases Acting on RNA) modify pre-mRNA, acting as single peptides and recognize structural determinants in the RNA. To date 3 members of this deaminase family are known: ADAR 1, ADAR 2, and ADAR 3 that share a common modular domain structure. ADAR 1 and 2 contain a catalytic deaminase domain, a double-stranded RNA binding domain and exhibit RNA editing activity. ADAR1 activity is found in various mammalian tissues with the highest concentration in brain.
An increasing number of mammalian genes have been found to undergo deamination by ADARs. Deamination by editing in pre-mRNAs encoding subunits of ionotropic glutamate receptors (GluRs) is another well studied example. An editing event at the Q/R site of the GluR2 (GluRB) subunit of AMPA receptors converts a Gln codon CAG to an Arg codon CIG rendering the heteromeric receptor impermeable to Ca 2+ ions. Another example is the editing of 5-HT2C subtype serotonin receptor mRNA resulting in receptor isoforms with reduced G-protein coupling efficiency (reviewed by Gerber and Keller, 2001).
In mice, the editosomes with ADAR proteins require some cis-acting elements like an intronic 'editing-site complementary sequence (ECS)'. Although evolutionarily conserved, the actual role of ECS is not yet elucidated in humans. The editing complex can be generally represented as:
References, PMID: 12446660, 1747369, 8943218, 12045112, 11406411